# LGI1
Organism: Homo sapiens

Complexes listed under this subunit:
ADAM22-LGI1 complex: LGI1 x6, ADAM22 x6 [CORUM, PDB, hu.MAP3; PMID 29670100; PDB:8hpy, PDB:8hq2, PDB:8y6b, PDB:5y31, PDB:8hq1, PDB:9kzt, PDB:9kzc, PDB:5y2z]